An enzyme

The enzyme described above: Deleted entry
EC 3.2.1.66
Class: Hydrolases > Glycosylases > Glycosidases, i.e. enzymes that hydrolyse O- and S-glycosyl compounds

Comment:
- Deleted entry: The activity is covered by EC 3.2.1.40, alpha-L-rhamnosidase

History:
- EC 3.2.1.66 created 1972, deleted 2021
